Pathway: glycine biosynthesis
Organism: Xanthomonas oryzae pv. oryzae (strain PXO99A)

Class: Amino-acid biosynthesis

Sub-pathway: glycine from L-serine
Step 1 of 1: Serine hydroxymethyltransferase, gene glyA (PXO_04405), UniProt B2SNV6, EC 2.1.2.1
  (6R)-5,10-methylene-5,6,7,8-tetrahydrofolate + glycine + H2O = (6S)-5,6,7,8-tetrahydrofolate + L-serine [RHEA:15481]
  Cofactors: pyridoxal 5'-phosphate
  Location: Cytoplasm
  Evidence for the pathway: by sequence model
